Ortholog: apocytochrome f
KEGG ortholog K02634
Symbol: petA

Pathways:
- Photosynthesis (map00195)
- Metabolic pathways (map01100)

Modules:
- Cytochrome b6f complex (M00162)

Functional classification:
- KEGG Orthology (KO) > Brite Hierarchies > Protein families: metabolism > Photosynthesis proteins
- Photosynthesis proteins > Photosystem and electron transport system > Cytochrome b6/f complex [OT]

Genes in model organisms:
- Arabidopsis thaliana (thale cress): petA
- Oryza sativa japonica (Japanese rice): petA
- Synechocystis sp. PCC 6803: petA
